Pathway figure: Workflow for Identifying and Validating Key Genes in Cervical Cancer
Paper: Integrative Genomic and Functional Approaches Identify FUOM as a Key Driver and Therapeutic Target in Cervical Cancer. Wenzhi Jiao, et al. Cancer Rep (Hoboken). 2025 Aug;8(8). PMC12357170, F1

Caption: Workflow for Identifying and Validating Key Genes in Cervical Cancer. This figure summarizes the study's workflow, starting with the selection of eQTLs as the exposure dataset and inflammatory proteins as the mediator dataset. Mendelian randomization (MR) was applied to assess causal relationships with cervical cancer outcomes, identify mediators, and evaluate mediated effects. Key genes were subjected to reverse validation and bioinformatics analyses, including pathway enrichment (GSEA/GSVA), regulatory network construction (TF and miRNA), immune infiltration, and clinical prediction using nomograms and decision curve analysis. Single‐cell RNA sequencing further validated key gene expression profiles and their cellular contexts. Finally, functional experiments, including siRNA knockdown and phenotypic assays, confirmed the roles of these genes in tumor progression
